skr-15, Protein SKR-15 (Caenorhabditis elegans)

Lipid-related gene in the LIPID MAPS Proteome Database (LMP008124). Gene ID 173729. UniProt G5EE88.

Synonyms: CELE_F54D10.1
GO process: ubiquitin-dependent protein catabolic process (IEA)
Domains: BTB/POZ_fold; E3_ubiquit_lig_SCF_Skp; Skp1_comp; Skp1_comp_POZ; Skp1_comp_dimer